Phosphatidylinositol-4,5-bisphosphate 3-kinase family
Class: enzyme

Members:
- phosphatidylinositol-4,5-bisphosphate 3-kinase catalytic subunit alpha: PIK3CA (phosphatidylinositol-4,5-bisphosphate 3-kinase catalytic subunit alpha)
- phosphatidylinositol-4,5-bisphosphate 3-kinase catalytic subunit beta: PIK3CB (phosphatidylinositol-4,5-bisphosphate 3-kinase catalytic subunit beta)
- phosphatidylinositol-4,5-bisphosphate 3-kinase catalytic subunit gamma: PIK3CG (phosphatidylinositol-4,5-bisphosphate 3-kinase catalytic subunit gamma)
- phosphatidylinositol-4,5-bisphosphate 3-kinase catalytic subunit delta: PIK3CD (phosphatidylinositol-4,5-bisphosphate 3-kinase catalytic subunit delta)